EC 2.3.1.3: glucosamine N-acetyltransferase

Reaction catalysed:
- D-glucosamine + acetyl-CoA = N-acetyl-D-glucosamine + CoA + H(+)
Other names: glucosamine acetylase
Class: Transferases (EC 2.-.-.-) > Acyltransferases (EC 2.3.-.-) > Transferring groups other than amino-acyl groups (EC 2.3.1.-)
Rhea reactions: D-glucosamine + acetyl-CoA = N-acetyl-D-glucosamine + CoA + H(+) (RHEA:21332)
